Pathway: malonyl-CoA biosynthesis
Organism: Escherichia coli O127:H6 (strain E2348/69 / EPEC)

Class: Lipid metabolism

Sub-pathway: malonyl-CoA from acetyl-CoA
Step 1 of 1: Acetyl-coenzyme A carboxylase carboxyl transferase subunit alpha, gene accA (E2348C_0190), UniProt B7UJ86, EC 2.1.3.15
  N(6)-carboxybiotinyl-L-lysyl-[protein] + acetyl-CoA = N(6)-biotinyl-L-lysyl-[protein] + malonyl-CoA [RHEA:54728]
  Location: Cytoplasm
  Function: Component of the acetyl coenzyme A carboxylase (ACC) complex. First, biotin carboxylase catalyzes the carboxylation of biotin on its carrier protein (BCCP) and then the CO(2) group is transferred by the carboxyltransferase to acetyl-CoA to form malonyl-CoA.
  Evidence for the pathway: by sequence model
